Fatty acid biosynthesis in Cyanophora paradoxa

Class: Lipid metabolism

Member: Acyl carrier protein, gene acpP, UniProt P48078
  Location: Plastid, cyanelle
  Function: Carrier of the growing fatty acid chain in fatty acid biosynthesis.
  Evidence for the pathway: by sequence model
